Organism: Mus musculus
Source: iPTMnet
Note: the organism is that of the substrates

Substrates (phosphorylation sites) (11):
- Mapkapk3 (mitogen-activated protein kinase-activated protein kinase 3): T203 (UniProt); PMID 17030606
- Prkce (protein kinase C, epsilon): S350 (UniProt); PMID 18604201
- Atf2 (activating transcription factor 2): T51 (UniProt); T53 (UniProt); PMID 17242355
- Dlx5 (distal-less homeobox 5): S217 (UniProt); S34 (UniProt); PMID 18056716
- Mapkapk2 (MAP kinase-activated protein kinase 2): T208 (UniProt); T320 (UniProt); PMID 7592979
- Stat1 (signal transducer and activator of transcription 1): S727 (UniProt); PMID 11972023
- Zfand2b (zinc finger, AN1 type domain 2B): S163 (UniProt); S173 (UniProt); S187 (UniProt); PMID 18467495
- Mapkapk5 (MAP kinase-activated protein kinase 5): T182 (UniProt); PMID 15538386
- Siah2 (siah E3 ubiquitin protein ligase 2): S29 (UniProt); T24 (UniProt); PMID 17003045
- Nfatc4 (nuclear factor of activated T cells, cytoplasmic, calcineurin dependent 4): S168 (UniProt); S170 (UniProt); PMID 18691762
- Ddit3 (DNA-damage inducible transcript 3): S78 (UniProt); S81 (UniProt); PMID 8650547

Enzyme: MAPK14
